ZDB-PUB-191111-10 ppp1r12a Drer
Organism: Danio rerio
Type: Gene Ontology causal activity model

Activities:
1. activity of ppp1r12a [PMID 31705616]
   is causally upstream of or within regulation of BMP signaling pathway [PMID 31705616]
2. activity of ppp1r12a [PMID 31705616]
   is causally upstream of exocrine pancreas development [PMID 31705616]
3. activity of bmp2a [PMID 31705616]
   is causally upstream of or within exocrine pancreas development [PMID 31705616]

Gene products: bmp2a, ppp1r12a